Dbh (MGI:MGI:94864)
Organism: Mus musculus
Type: Gene Ontology causal activity model

Annotated activities:
- Dbh acts causally upstream of or within memory [mutant phenotype: PMID 9189272]
- Dbh acts causally upstream of or within cytokine production (occurs in spleen; occurs in T cell) [mutant phenotype: PMID 10051631]
- Dbh acts causally upstream of or within locomotory behavior [mutant phenotype: PMID 9189272]
- Dbh acts causally upstream of or within regulation of cell population proliferation (occurs in carotid artery) [mutant phenotype: PMID 15849236]
- Dbh acts causally upstream of or within positive regulation of vasoconstriction [mutant phenotype: PMID 9139828]
- Dbh acts causally upstream of or within glucose homeostasis [mutant phenotype: PMID 12959968]
- Dbh acts causally upstream of or within behavioral response to ethanol [mutant phenotype: PMID 10777779]
- Dbh acts causally upstream of or within visual learning [mutant phenotype: PMID 9189272]
- Dbh acts causally upstream of or within response to amphetamine [mutant phenotype: PMID 12370425]
- Dbh acts causally upstream of or within dopamine catabolic process [mutant phenotype: PMID 10051631]
- Dbh acts causally upstream of or within homoiothermy [mutant phenotype: PMID 9139828]
- Dbh acts causally upstream of or within maternal behavior [mutant phenotype: PMID 9393852]
- Dbh acts causally upstream of or within response to pain [mutant phenotype: PMID 11805341]
- Dbh acts causally upstream of or within norepinephrine biosynthetic process [mutant phenotype: PMID 9603211]
- Dbh acts causally upstream of or within regulation of extrinsic apoptotic signaling pathway [mutant phenotype: PMID 15849236]
- Dbh acts causally upstream of or within blood vessel remodeling [mutant phenotype: PMID 15849236]
- Dbh acts causally upstream of or within leukocyte mediated immunity [mutant phenotype: PMID 10051631]
- Dbh acts causally upstream of or within associative learning [mutant phenotype: PMID 9189272]
- Dbh acts causally upstream of or within fear response [mutant phenotype: PMID 15066288]
- Dbh acts causally upstream of or within leukocyte migration (occurs in carotid artery) [mutant phenotype: PMID 15849236]